Data on one enzyme class from the literature (BRENDA) (part 1 of 2)
Reaction: differs from other aminopeptidases in broad specificity for amino acids in the P1 position and the ability to hydrolyse peptides of four or five residues that contain Pro in the P1' position

Reaction and mechanism:
- differs from other aminopeptidases in broad specificity for amino acids in the P1 position and the ability to hydrolyse peptides of four or five residues that contain Pro in the P1' position (Glu387 is an essential catalytic residue); Gallus gallus [Ichishima 2004]

Natural substrates and products:
- the enzyme functiones in regulation of hormone function and thus is involved in diverse biological processes, it offers a biodefense against the infectious microbial product N-formyl-peptide; Gallus gallus [Ichishima 2004]
- N-Formyl-Met-Leu-Phe + H2O -> N-Formyl-Met + Leu-Phe; Gallus gallus [Ichishima 2004]

Substrates and products:
- both S1 and S1' subsite exhibit a preference for basic and hydrophobic side chains over polar and acidic side chains. The relative specificity of the S1 subsite is similar over the pH range 5.5-7.5. Substrate P1 and P1' residues affect both Km and kcat, revealing that side chain-subsite interactions not only drive the formation of the Michaelis complex but also influence the rates of ensuing chemical steps. There is no correlation between S1 and S1' specificities and amino acid abundance in hemoglobin. Interactions between PfA-M1 and the backbone atoms of the P1' and P2' residues as well as the P2' side chain further contribute to the catalytic efficiency of substrate hydrolysis; Plasmodium falciparum [Dalal 2012]
- broad specificity for amino acid residues at P1 position, not: Pro-Leu-GlyNH2, schistoFMRF-amide (Pro-Asp-Val-Asp-His-Val-Phe-Leu-Arg-PheNH2), melanocyte-stimulating hormone release-inhibiting factor, Leu-Pro-Thr, Lys-Pro-Arg, Ala-Pro, Gly-Pro, Leu-Pro, Met-Pro, Phe-Pro, alpha-bag cell peptide (Ala-Pro-Arg-Leu-Arg-Phe-Tyr-Ser-Leu); Gallus gallus [Tanaka 1993a]
- no substrates: Ile-4-nitroanilide, Val-4-nitroanilide, Gly-4-nitroanilide, Pro-4-nitroanilide; Plasmodium falciparum [Gonzalez-Bacerio 2014]
- the enzyme has a broad specificity for N-terminal amino acids residues at the P1 position of substrates, it degrades hydrophobic, basic, and acidic amino acids including proline, no activity with substance P and melanocyte-stimulating hormone release-inhibiting factor, i.e. Pro-Leu-Gly-NH2; Gallus gallus [Ichishima 2004]
- (S)-2-amino-4-cyclohexylbutanoyl-7-amido-4-methylcoumarin + H2O -> (S)-2-amino-4-cyclohexylbutanoic acid + 7-amino-4-methylcoumarin; Eimeria tenella [Gras 2014]
- Ala-7-amido-4-methylcoumarin + H2O -> alanine + 7-amino-4-methylcoumarin; Eimeria tenella [Gras 2014]
- Arg-Ala + H2O -> L-Arg + L-Ala; Plasmodium falciparum [Dalal 2012]
- Arg-Pro-Lys-Pro + H2O -> Arg + Pro-Lys-Pro (i.e. , substance P fragment 1-4, hydrolysis of the N-terminal Xaa-bond, no hydrolysis of substance P); Gallus gallus [Tanaka 1993a]
- Arg-Pro-Lys-Pro + H2O -> Arg + Pro-Lys-Pro (substance P fragment 1-4); Gallus gallus [Ichishima 2004]
- Arg-Pro-Pro-Gly-Phe + H2O -> Arg + Pro-Pro-Gly-Phe (bradikinin fragment 1-5, no hydrolysis of bradikinin); Gallus gallus [Tanaka 1993a]
- Arg-Tyr-Leu-Pro-Thr + H2O -> ? (insect neuropeptide); Gallus gallus [Tanaka 1993a]
- cholecystokinin octapeptide + H2O -> tyrosine sulfate + Asp + Met + Gly + Trp + Met-Asp-Phe-NH2 (i.e. Asp-tyrosyl sulfate-Met-Gly-Trp-Met-Asp-Phe-NH2); Gallus gallus [Ichishima 2004]
- Gly-p-nitroanilide + H2O -> Gly + p-nitroaniline (58.5% activity compared to L-Pro-p-nitroanilide); Xanthomonas axonopodis [Santos 2007]
- His-Ala + H2O -> L-His + L-Ala; Plasmodium falciparum [Dalal 2012]
- homoargininyl-7-amido-4-methylcoumarin + H2O -> homoarginine + 7-amino-4-methylcoumarin; Eimeria tenella [Gras 2014]
- homophenylalanyl-7-amido-4-methylcoumarin + H2O -> homophenylalanine + 7-amino-4-methylcoumarin; Eimeria tenella [Gras 2014]
- L-Ala 4-nitroanilide + H2O -> L-Ala + 4-nitroaniline; Plasmodium falciparum [Gonzalez-Bacerio 2014]
- L-Ala-p-nitroanilide + H2O -> L-Ala + p-nitroaniline (55.4% activity compared to L-Pro-p-nitroanilide); Xanthomonas axonopodis [Santos 2007]
- L-alanyl-2-naphthylamide + H2O -> L-alanine + 2-naphthylamine; Plasmodium falciparum [Ragheb 2011]
- L-Arg 4-nitroanilide + H2O -> L-Arg + 4-nitroaniline; Plasmodium falciparum [Gonzalez-Bacerio 2014]
- L-arginyl-2-naphthylamide + H2O -> L-arginine + 2-naphthylamine; Plasmodium falciparum [Ragheb 2011]
- L-His-2-naphthylamide + H2O -> L-His + 2-naphthylamine (31.6% activity compared to L-Pro-p-nitroanilide); Xanthomonas axonopodis [Santos 2007]
- L-Ile-2-naphthylamide + H2O -> L-Ile + 2-naphthylamine (4.6% activity compared to L-Pro-p-nitroanilide); Xanthomonas axonopodis [Santos 2007]
- L-Leu 4-nitroanilide + H2O -> L-Leu + 4-nitroaniline; Plasmodium falciparum [Gonzalez-Bacerio 2014]
- L-Leu-4-methylumbelliferyl + H2O -> L-leucine + 4-methylumbelliferol; Gallus gallus [Ichishima 2004]
- L-Leu-4-nitroanilide + H2O -> L-leucine + 4-nitroaniline; Gallus gallus [Ichishima 2004]
- L-Leu-7-amido-4-methyl-coumarin + H2O -> L-leucine + 7-amino-4-methyl-coumarin; Plasmodium falciparum [McGowan 2010]
- L-Leu-7-amido-4-methylcoumarin + H2O -> L-leucine + 7-amino-4-methylcoumarin; Plasmodium falciparum [Azimzadeh 2010]
- L-Leu-p-nitroanilide + H2O -> L-Leu + p-nitroaniline; Plasmodium falciparum, Plasmodium falciparum FcB1 [Flipo 2007]
- L-Leu-p-nitroanilide + H2O -> L-Leu + p-nitroaniline (8.2% activity compared to L-Pro-p-nitroanilide); Xanthomonas axonopodis [Santos 2007]
- L-leucyl-7-amido-4-methylcoumarin + H2O -> L-leucine + 7-amino-4-methylcoumarin; Plasmodium falciparum [Velmourougane 2011, Harbut 2011]
- L-Lys 4-nitroanilide + H2O -> L-Lys + 4-nitroaniline; Plasmodium falciparum [Gonzalez-Bacerio 2014]
- L-Lys-p-nitroanilide + H2O -> L-Lys + p-nitroaniline (13% activity compared to L-Pro-p-nitroanilide); Xanthomonas axonopodis [Santos 2007]
- L-Met-p-nitroanilide + H2O -> L-Met + p-nitroaniline (11.5% activity compared to L-Pro-p-nitroanilide); Xanthomonas axonopodis [Santos 2007]
- L-methionyl-7-amido-4-methylcoumarin + H2O -> L-methionine + 7-amino-4-methylcoumarin; Eimeria tenella [Gras 2014]
- L-Phe-p-nitroanilide + H2O -> L-Phe + p-nitroaniline (1.1% activity compared to L-Pro-p-nitroanilide); Xanthomonas axonopodis [Santos 2007]
- L-Pro-2-naphthylamide + H2O -> L-Pro + 2-naphthylamine (100% activity); Xanthomonas axonopodis [Santos 2007]
- L-Pro-p-nitroanilide + H2O -> L-Pro + p-nitroaniline (100% activity); Xanthomonas axonopodis [Santos 2007]
- L-Ser-2-naphthylamide + H2O -> L-Ser + 2-naphthylamine (64% activity compared to L-Pro-2-naphthylamide); Xanthomonas axonopodis [Santos 2007]
- L-Trp-2-naphthylamide + H2O -> L-Trp + 2-naphthylamine (15.6% activity compared to L-Pro-p-nitroanilide); Xanthomonas axonopodis [Santos 2007]
- L-Tyr-2-naphthylamide + H2O -> L-Tyr + 2-naphthylamine (30.3% activity compared to L-Pro-p-nitroanilide); Xanthomonas axonopodis [Santos 2007]
- L-Val-p-nitroanilide + H2O -> L-Val + p-nitroaniline (5.3% activity compared to L-Pro-p-nitroanilide); Xanthomonas axonopodis [Santos 2007]
- Leu 4-methylcoumarin 7-amide + H2O -> ?; Gallus gallus [Ichishima 1989]
- Leu 4-nitroanilide + H2O -> ?; Gallus gallus [Ichishima 1989, Tanaka 1993b]
- Leu-Ala + H2O -> L-Leu + L-Ala; Plasmodium falciparum [Dalal 2012]
- Leu-enkephalin + H2O -> ? (i.e. Tyr-Gly-Gly-Phe-Met, stepwise degradation from the N-terminus); Gallus gallus [Ichishima 2004]
- Leu-Gly + H2O -> L-Leu + Gly; Plasmodium falciparum [Dalal 2012]
- Leu-Gly-Gly + H2O -> ?; Plasmodium falciparum [Dalal 2012]
- Leu-Gly-Leu + H2O -> ?; Plasmodium falciparum [Dalal 2012]
- Leu-Gly-NH2 + H2O -> ?; Plasmodium falciparum [Dalal 2012]
- Leu-Gly-Pro + H2O -> ?; Plasmodium falciparum [Dalal 2012]
- Leu-Leu + H2O -> 2 L-Leu; Plasmodium falciparum [Ragheb 2011]
- Leu-Leu-Tyr + H2O -> Leu + Leu-Tyr; Gallus gallus [Ichishima 2004]
- Leu-NH2 + H2O -> L-Leu + NH3; Plasmodium falciparum [Dalal 2012]
- Leu-Pro-Leu-Arg-Phe-NH2 + H2O -> Leu + Pro-Leu-Arg-Phe-NH2 (a chicken brain pentapeptide); Gallus gallus [Ichishima 2004]
- Leu-Pro-Leu-Arg-PheNH2 + H2O -> Leu + Pro-Leu-Arg-PheNH2 (i.e. chicken brain peptide; product: resistant to the enzyme); Gallus gallus [Tanaka 1993a]
- Lys-Ala + H2O -> L-Lys + L-Ala; Plasmodium falciparum [Dalal 2012]
- Lys-Ala-Met-Cys-Ala + H2O -> ?; Gallus gallus [Ichishima 1989]
- Lys-Phe-Ile-Gly-Leu-Met-NH2 + H2O -> ? (eledoisin-related peptide, lysine, phenylalanine, isoleucine, glycine and leucine are liberated from the aminoterminus, methionine is not released from Met-NH2 of the final product); Gallus gallus [Ichishima 1989]
- Met-Phe + H2O -> L-Met + Phe; Plasmodium falciparum [Ragheb 2011]
- norleucyl-7-amido-4-methylcoumarin + H2O -> norleucine + 7-amino-4-methylcoumarin; Eimeria tenella [Gras 2014]
- norvalinyl-7-amido-4-methylcoumarin + H2O -> norvaline + 7-amino-4-methylcoumarin; Eimeria tenella [Gras 2014]
- Pro-Phe-Gly-Lys + 2 H2O -> Pro + Phe + Gly-Lys; Gallus gallus [Ichishima 2004]
- Pro-Phe-Gly-Lys + H2O -> Pro + Phe-Gly-Lys; Gallus gallus [Tanaka 1993a]
- proctolin + H2O -> ?; Gallus gallus [Tanaka 1993a]
- styryl-Ala-7-amido-4-methylcoumarin + H2O -> styryl-alanine + 7-amino-4-methylcoumarin; Eimeria tenella [Gras 2014]
- tuftsin + H2O -> ?; Gallus gallus [Tanaka 1993a]

Metals and ions:
- no activation of the inactive, Zn2+-free apoenzyme by Mg2+ and Fe2+; Gallus gallus [Tanaka 1993b]
- the enzyme is a metalloenzyme, the apoenzyme is inactive; Gallus gallus [Ichishima 2004]
- Ca2+ (activates); Gallus gallus [Ichishima 2004]
- Ca2+ (activates the inactive, Zn2+-free apoenzyme); Gallus gallus [Tanaka 1993b]
- Cd2+ (activates); Gallus gallus [Ichishima 2004]
- Cd2+ (activates the inactive, Zn2+-free apoenzyme); Gallus gallus [Tanaka 1993b]
- Co2+ (activates); Gallus gallus [Ichishima 2004]
- Co2+ (activates the inactive, Zn2+-free apoenzyme); Gallus gallus [Tanaka 1993b]
- Co2+ (reactivates 1,10-phenanthroline inactivated apoenzyme); Gallus gallus [Ichishima 1989]
- Cu2+ (activates); Gallus gallus [Ichishima 2004]
- Cu2+ (activates the inactive, Zn2+-free apoenzyme); Gallus gallus [Tanaka 1993b]
- Mn2+ (activates); Gallus gallus [Ichishima 2004]
- Mn2+ (activates the inactive, Zn2+-free apoenzyme); Gallus gallus [Tanaka 1993b]
- Ni2+ (activates); Gallus gallus [Ichishima 2004]
- Ni2+ (activates the inactive, Zn2+-free apoenzyme); Gallus gallus [Tanaka 1993b]
- Zinc (a zinc protein, contains 1.0 gatom of zinc/mol of a subunit); Gallus gallus [Tanaka 1993b, Midorikawa 1998]
- Zinc (activates the inactive, Zn2+-free apoenzyme); Gallus gallus [Tanaka 1993b]
- Zinc (zinc-binding sites: His386, His390 and Glu409); Gallus gallus [Midorikawa 1998]
- Zn2+; Plasmodium falciparum [Azimzadeh 2010, McGowan 2010]
- Zn2+ (activates, required for activity and stability, zinc is bound by residues His386, His390, and Glu409); Gallus gallus [Ichishima 2004]
- Zn2+ (treatment with 1,10-phenanthroline in order to deplete metal ions, results in a residual activity of about 8% compared to the initial activity. Activity is partially restored by the addition of divalent metal cations with Zn2+ being the most potent); Eimeria tenella [Gras 2014]

Inhibitors (-):
- (2S,17S,20S,21R)-21-amino-5-(4-benzoylbenzyl)-2-[4-(hex-5-ynoylamino)butyl]-20-hydroxy-17-(naphthalen-2-ylmethyl)-4,7,16,19-tetraoxo-22-phenyl-9,12-dioxa-3,6,15,18-tetraazadocosan-1-amide; Plasmodium falciparum [Harbut 2011]
- 1,10-phenanthroline; Gallus gallus [Ichishima 1989]
- 1,10-phenanthroline (1 mM, 80% inhibition); Plasmodium falciparum [Gonzalez-Bacerio 2014]
- 1,10-phenanthroline (complete inhibition at 2 mM); Gallus gallus [Ichishima 2004]
- 1,10-phenanthroline (treatment with 1,10-ortho-phenanthroline in order to deplete metal ions, results in a residual activity of about 8% compared to the initial activity. Activity is partially restored by the addition of divalent metal cations with Zn2+ being the most potent); Eimeria tenella [Gras 2014]
- 1-hydroxy-2-oxo-1,2-dihydro-quinoline-3-carboxylic acid (4-phenyl-butyl)-amide; Plasmodium falciparum [Flipo 2007]
- 1-hydroxy-2-oxo-1,2-dihydro-quinoline-3-carboxylic acid 4-fluoro-benzylamide; Plasmodium falciparum [Flipo 2007]
- 2-(4-benzyl-piperidine-1-carbonyl)-4-methyl-pentanoic acid hydroxyamide; Plasmodium falciparum [Flipo 2007]
- 2-benzyl-3-(3,4-dihydro-1H-isoquinolin-2-yl)-N-hydroxy-3-oxo-propionamide; Plasmodium falciparum [Flipo 2007]
- 2-benzyl-3-(4-benzyl-piperazin-1-yl)-N-hydroxy-3-oxo-propionamide; Plasmodium falciparum [Flipo 2007]
- 2-benzyl-3-(4-benzyl-piperidin-1-yl)-N-hydroxy-3-oxo-propionamide; Plasmodium falciparum [Flipo 2007]
- 2-benzyl-N-(2,2-diphenyl-ethyl)-N'-hydroxy-malonamide; Plasmodium falciparum [Flipo 2007]
- 2-benzyl-N-(4-chloro-benzyl)-N'-hydroxy-malonamide; Plasmodium falciparum [Flipo 2007]
- 2-benzyl-N-(4-fluoro-benzyl)-N'-hydroxy-malonamide; Plasmodium falciparum [Flipo 2007]
- 2-benzyl-N-biphenyl-3-ylmethyl-N'-hydroxy-malonamide; Plasmodium falciparum [Flipo 2007]
- 2-benzyl-N-hydroxy-N'-(2-methyl-benzyl)-malonamide; Plasmodium falciparum [Flipo 2007]
- 2-benzyl-N-hydroxy-N'-(3-phenoxy-benzyl)-malonamide; Plasmodium falciparum [Flipo 2007]
- 2-benzyl-N-hydroxy-N'-(3-phenyl-propyl)-malonamide; Plasmodium falciparum [Flipo 2007]
- 2-benzyl-N-hydroxy-N'-(4-phenyl-butyl)-malonamide; Plasmodium falciparum [Flipo 2007]
- 2-benzyl-N-hydroxy-N'-indan-2-yl-malonamide; Plasmodium falciparum [Flipo 2007]
- 2-benzyl-N-hydroxy-N'-naphthalen-1-ylmethyl-malonamide; Plasmodium falciparum [Flipo 2007]
- 2-benzyl-N-hydroxy-N'-phenethyl-malonamide; Plasmodium falciparum [Flipo 2007]
- 2N-dibenzyl-N'-hydroxy-malonamide; Plasmodium falciparum [Flipo 2007]
- 3-(3,4-dihydro-1H-isoquinolin-2-yl)-N-hydroxy-3-oxo-2-(3-phenoxy-benzyl)-propionamide; Plasmodium falciparum [Flipo 2007]
- 3-(4-benzyl-piperidin-1-yl)-N-hydroxy-3-oxo-2-(3-phenoxybenzyl)-propionamide; Plasmodium falciparum [Flipo 2007]
- bestatin; Gallus gallus, Plasmodium falciparum [Ichishima 1989, Ragheb 2011, Velmourougane 2011, McGowan 2010]
- bestatin methyl ester; Plasmodium falciparum [Ragheb 2011]
- betaine (complete inhibition at 2 mM); Gallus gallus [Ichishima 2004]
- EDTA; Gallus gallus, Plasmodium falciparum [Ichishima 1989, McGowan 2010]
- EDTA (complete inhibition after dialysis for 24 h and 4°C against 1 mM EDTA); Gallus gallus [Ichishima 2004]
- hPhe-PSI[PO2CH2]-Phe (phosphinic dipeptide analog); Plasmodium falciparum [McGowan 2010]
- N-(1-(4-(1H-pyrazol-1-yl)phenyl)-2-(hydroxyamino)-2-oxoethyl)-3-aminobenzamide (highly effective against the malaria parasites, IC50 values of 233 nM; highly effective against the malaria parasites, IC50 values of 233 nM); Plasmodium falciparum [Mistry 2014]
- N-(1-(4-(1H-pyrazol-1-yl)phenyl)-2-(hydroxyamino)-2-oxoethyl)-4-aminobenzamide (highly effective against the malaria parasites, IC50 values of 283 nM; highly effective against the malaria parasites, IC50 values of 283 nM); Plasmodium falciparum [Mistry 2014]
- N-(1-(4-(1H-pyrazol-1-yl)phenyl)-2-(hydroxyamino)-2-oxoethyl)-pivalamide (most effective inhibitor of isoform M1 and one of the more potent inhibitors of isoform M17 tested, the most effective compound against 3D7 malaria parasites, with an IC50 of 227 nM; most effective inhibitor of isoform M1 and one of the more potent inhibitors of isoform M17 tested, the most effective compound against 3D7 malaria parasites, with an IC50 of 227 nM); Plasmodium falciparum [Mistry 2014]
- N-(4-chloro-benzyl)-N'-hydroxy-2-(3-phenoxy-benzyl)-malonamide; Plasmodium falciparum [Flipo 2007]
- N-(4-chloro-benzyl)-N'-hydroxy-2-isobutyl-malonamide; Plasmodium falciparum [Flipo 2007]
- N-(4-fluoro-benzyl)-N'-hydroxy-2-[1-phenyl-meth-(E)-ylidene]-malonamide; Plasmodium falciparum [Flipo 2007]
- N-(4-fluoro-benzyl)-N'-hydroxy-2-[1-phenyl-meth-(Z)-ylidene]-malonamide; Plasmodium falciparum [Flipo 2007]
- N-(4-fluoro-benzyl)-N'-hydroxy-2-isobutyl-malonamide; Plasmodium falciparum [Flipo 2007]
- N-[(2-[2-[(N-[(2S,3R)-3-amino-4-[4-(benzyloxy)phenyl]-2-hydroxybutanoyl]-L-alanyl)amino]ethoxy]ethoxy)acetyl]-4-benzoylphenylalanyl-N6-hex-5-ynoyl-L-lysinamide; Plasmodium falciparum [Harbut 2011]
- N-[(2S,3R)-3-amino-2-hydroxy-4-(4-methoxyphenyl)butanoyl]-L-leucine; Plasmodium falciparum [Velmourougane 2011]
- N-[(2S,3R)-3-amino-2-hydroxy-4-(naphthalen-2-yl)butanoyl]-L-leucine; Plasmodium falciparum [Velmourougane 2011]
- N-[(2S,3R)-3-amino-2-hydroxy-4-phenylbutanoyl]-L-norleucine; Plasmodium falciparum [Velmourougane 2011]
- N-[(2S,3R)-3-amino-2-hydroxyheptanoyl]-L-leucine; Plasmodium falciparum [Velmourougane 2011]
- N-[(2S,3R)-3-amino-4-[4-(benzyloxy)phenyl]-2-hydroxybutanoyl]-L-leucine; Plasmodium falciparum [Velmourougane 2011]
- N-benzyl-N'-hydroxy-2-(3-phenoxy-benzyl)-malonamide; Plasmodium falciparum [Flipo 2007]
- N-benzyl-N'-hydroxy-2-isobutyl-malonamide (in Tris-HCl buffer (25 mM, pH 7.4), at 25°C); Plasmodium falciparum [Flipo 2007]
- N-hydroxy-2-(3-phenoxy-benzyl)-N'-(3-phenyl-propyl)-malonamide; Plasmodium falciparum [Flipo 2007]
- N-hydroxy-2-(3-phenoxy-benzyl)-N'-(4-phenyl-butyl)-malonamide; Plasmodium falciparum [Flipo 2007]
- N-hydroxy-2-(3-phenoxy-benzyl)-N'-(4-trifluoromethyl-benzyl)-malonamide; Plasmodium falciparum [Flipo 2007]
- N-hydroxy-2-isobutyl-N'-(1,2,3,4-tetrahydro-naphthalen-1-yl)-malonamide; Plasmodium falciparum [Flipo 2007]
- N-hydroxy-2-isobutyl-N'-(3-phenoxy-benzyl)-malonamide; Plasmodium falciparum [Flipo 2007]
- N-hydroxy-2-isobutyl-N'-(3-phenyl-propyl)-malonamide; Plasmodium falciparum [Flipo 2007]
- N-hydroxy-2-isobutyl-N'-(4-phenyl-butyl)-malonamide; Plasmodium falciparum [Flipo 2007]
- N-hydroxy-2-isobutyl-N'-naphthalen-1-ylmethyl-malonamide; Plasmodium falciparum [Flipo 2007]
- N-hydroxy-2-isobutyl-N'-phenethyl-malonamide; Plasmodium falciparum [Flipo 2007]
- N-hydroxy-N'-(4-phenyl-butyl)-2-[1-phenyl-meth-(Z)-ylidene]-malonamide; Plasmodium falciparum [Flipo 2007]
- N2-[(2S,3R)-3-amino-2-hydroxy-4-phenylbutanoyl]-N6-[(benzyloxy)carbonyl]-L-lysine; Plasmodium falciparum [Velmourougane 2011]
- OF 4949-II (complete inhibition at 0.1 mM); Gallus gallus [Ichishima 2004]
- OF 4949-II (substance produced by Penicillium rugulosum, CAS: [93375-50-9]); Gallus gallus [Ichishima 1989]
- tert-butyl (1-(4-(1H-Pyrazol-1-yl)phenyl)-2-(hydroxyamino)-2-oxoethyl)carbamate (compound shows good in vitro inhibitory properties, but IC50 for parasite growth is only 783 nM, suggesting that compounds substituted with the N-Boc group are either less capable of cellular penetration or less stable than the corresponding N-acyl derivatives; compound shows good in vitro inhibitory properties, but IC50 for parasite growth is only 783 nM, suggesting that compounds substituted with the N-Boc group are either less capable of cellular penetration or less stable than the corresponding N-acyl derivatives); Plasmodium falciparum [Mistry 2014]
- tosedostat (i.e. (2S)-([(2R)-2-[(1S)-1-hydroxy-2-(hydroxyamino)-2-oxoethyl]-4-methylpentanoyl]amino)(phenyl)ethanoic acid, crystal structure; i.e. (2S)-({(2R)-2-[(1S)-1-hydroxy-2-(hydroxyamino)-2-oxoethyl]-4-methylpentanoyl}amino)(phenyl)ethanoic acid, crystal structure); Plasmodium falciparum [Drinkwater 2015]
- Zn2+ (0.1 mM, 80% inhibition); Plasmodium falciparum [Gonzalez-Bacerio 2014]

Ki:
- 0.000011 mM for N-(1-(4-(1H-pyrazol-1-yl)phenyl)-2-(hydroxyamino)-2-oxoethyl)-4-aminobenzamide (pH 8.0, 37°C); Plasmodium falciparum [Mistry 2014]
- 0.000013 mM for hPhe-PSI[PO2CH2]-Phe (pH and temperature not specified in the publication); Plasmodium falciparum [McGowan 2010]
- 0.000014 mM for N-(1-(4-(1H-pyrazol-1-yl)phenyl)-2-(hydroxyamino)-2-oxoethyl)-3-aminobenzamide (pH 8.0, 37°C); Plasmodium falciparum [Mistry 2014]
- 0.000025 mM for bestatin (pH and temperature not specified in the publication); Plasmodium falciparum [McGowan 2010]
- 0.000028 mM for N-(1-(4-(1H-pyrazol-1-yl)phenyl)-2-(hydroxyamino)-2-oxoethyl)-pivalamide (pH 8.0, 37°C); Plasmodium falciparum [Mistry 2014]
- 0.000029 mM for (2S,17S,20S,21R)-21-amino-5-(4-benzoylbenzyl)-2-[4-(hex-5-ynoylamino)butyl]-20-hydroxy-17-(naphthalen-2-ylmethyl)-4,7,16,19-tetraoxo-22-phenyl-9,12-dioxa-3,6,15,18-tetraazadocosan-1-amide (pH 7.5, temperature not specified in the publication); Plasmodium falciparum [Harbut 2011]
- 0.00003 mM for tert-butyl (1-(4-(1H-Pyrazol-1-yl)phenyl)-2-(hydroxyamino)-2-oxoethyl)carbamate (pH 8.0, 37°C); Plasmodium falciparum [Mistry 2014]
- 0.000043 mM for N-[(2S,3R)-3-amino-2-hydroxy-4-(4-methoxyphenyl)butanoyl]-L-leucine (pH 7.5, temperature not specified in the publication); Plasmodium falciparum [Velmourougane 2011]
- 0.00012 mM for bestatin (pH 7.5, 37°C); Plasmodium falciparum [Ragheb 2011]
- 0.00019 mM for bestatin (pH 7.5, temperature not specified in the publication); Plasmodium falciparum [Velmourougane 2011]
- 0.00026 mM for N-[(2-[2-[(N-[(2S,3R)-3-amino-4-[4-(benzyloxy)phenyl]-2-hydroxybutanoyl]-L-alanyl)amino]ethoxy]ethoxy)acetyl]-4-benzoylphenylalanyl-N6-hex-5-ynoyl-L-lysinamide (pH 7.5, temperature not specified in the publication); Plasmodium falciparum [Harbut 2011]
- 0.00033 mM for (2S,17S,20S,21R)-21-amino-5-(4-benzoylbenzyl)-2-[4-(hex-5-ynoylamino)butyl]-20-hydroxy-17-(naphthalen-2-ylmethyl)-4,7,16,19-tetraoxo-22-phenyl-9,12-dioxa-3,6,15,18-tetraazadocosan-1-amide (pH 7.5, temperature not specified in the publication); Plasmodium falciparum [Harbut 2011]
- 0.00048 mM for bestatin methyl ester (pH 5.5, 37°C); Plasmodium falciparum [Ragheb 2011]
- 0.00048 mM for bestatin methyl ester (pH 7.5, 37°C); Plasmodium falciparum [Ragheb 2011]
- 0.00049 mM for N-[(2S,3R)-3-amino-4-[4-(benzyloxy)phenyl]-2-hydroxybutanoyl]-L-leucine (pH 7.5, temperature not specified in the publication); Plasmodium falciparum [Velmourougane 2011]
- 0.0007 mM for N-(1-(4-(1H-pyrazol-1-yl)phenyl)-2-(hydroxyamino)-2-oxoethyl)-pivalamide (pH 8.0, 37°C); Plasmodium falciparum [Mistry 2014]
- 0.0008 mM for tert-butyl (1-(4-(1H-Pyrazol-1-yl)phenyl)-2-(hydroxyamino)-2-oxoethyl)carbamate (pH 8.0, 37°C); Plasmodium falciparum [Mistry 2014]
- 0.0009 mM for N-[(2S,3R)-3-amino-2-hydroxy-4-phenylbutanoyl]-L-norleucine (pH 7.5, temperature not specified in the publication); Plasmodium falciparum [Velmourougane 2011]
- 0.00145 mM for N2-[(2S,3R)-3-amino-2-hydroxy-4-phenylbutanoyl]-N6-[(benzyloxy)carbonyl]-L-lysine (pH 7.5, temperature not specified in the publication); Plasmodium falciparum [Velmourougane 2011]
- 0.003 mM for N-[(2S,3R)-3-amino-2-hydroxy-4-(naphthalen-2-yl)butanoyl]-L-leucine (pH 7.5, temperature not specified in the publication); Plasmodium falciparum [Velmourougane 2011]
- 0.0038 mM for bestatin (pH 5.5, 37°C); Plasmodium falciparum [Ragheb 2011]
- 0.004 mM for N-[(2-[2-[(N-[(2S,3R)-3-amino-4-[4-(benzyloxy)phenyl]-2-hydroxybutanoyl]-L-alanyl)amino]ethoxy]ethoxy)acetyl]-4-benzoylphenylalanyl-N6-hex-5-ynoyl-L-lysinamide (pH 7.5, temperature not specified in the publication); Plasmodium falciparum [Harbut 2011]
- 0.0053 mM for N-[(2S,3R)-3-amino-2-hydroxyheptanoyl]-L-leucine (pH 7.5, temperature not specified in the publication); Plasmodium falciparum [Velmourougane 2011]
- 0.0055 mM for N-(1-(4-(1H-pyrazol-1-yl)phenyl)-2-(hydroxyamino)-2-oxoethyl)-3-aminobenzamide (pH 8.0, 37°C); Plasmodium falciparum [Mistry 2014]
- 0.0074 mM for N-(1-(4-(1H-pyrazol-1-yl)phenyl)-2-(hydroxyamino)-2-oxoethyl)-4-aminobenzamide (pH 8.0, 37°C); Plasmodium falciparum [Mistry 2014]

IC50:
- 0.000006 mM for N-(4-fluoro-benzyl)-N'-hydroxy-2-[1-phenyl-meth-(Z)-ylidene]-malonamide (in Tris-HCl buffer (25 mM, pH 7.4), at 25°C); Plasmodium falciparum [Flipo 2007]
- 0.000013 mM for N-hydroxy-N'-(4-phenyl-butyl)-2-[1-phenyl-meth-(Z)-ylidene]-malonamide (in Tris-HCl buffer (25 mM, pH 7.4), at 25°C); Plasmodium falciparum [Flipo 2007]
- 0.000027 mM for 2-benzyl-N-(4-fluoro-benzyl)-N'-hydroxy-malonamide (in Tris-HCl buffer (25 mM, pH 7.4), at 25°C); Plasmodium falciparum [Flipo 2007]
- 0.000041 mM for 2-benzyl-N-hydroxy-N'-(2-methyl-benzyl)-malonamide (in Tris-HCl buffer (25 mM, pH 7.4), at 25°C); Plasmodium falciparum [Flipo 2007]
- 0.000045 mM for N-hydroxy-2-isobutyl-N'-(3-phenoxy-benzyl)-malonamide (in Tris-HCl buffer (25 mM, pH 7.4), at 25°C); Plasmodium falciparum [Flipo 2007]
- 0.000046 mM for 2-benzyl-N-hydroxy-N'-(4-phenyl-butyl)-malonamide (in Tris-HCl buffer (25 mM, pH 7.4), at 25°C); Plasmodium falciparum [Flipo 2007]
- 0.000091 mM for N-hydroxy-2-isobutyl-N'-naphthalen-1-ylmethyl-malonamide (in Tris-HCl buffer (25 mM, pH 7.4), at 25°C); Plasmodium falciparum [Flipo 2007]
- 0.000107 mM for 2-benzyl-N-hydroxy-N'-naphthalen-1-ylmethyl-malonamide (in Tris-HCl buffer (25 mM, pH 7.4), at 25°C); Plasmodium falciparum [Flipo 2007]
- 0.000109 mM for N-hydroxy-2-isobutyl-N'-(1,2,3,4-tetrahydro-naphthalen-1-yl)-malonamide (in Tris-HCl buffer (25 mM, pH 7.4), at 25°C); Plasmodium falciparum [Flipo 2007]
- 0.000125 mM for 2-benzyl-N-hydroxy-N'-(3-phenyl-propyl)-malonamide (in Tris-HCl buffer (25 mM, pH 7.4), at 25°C); Plasmodium falciparum [Flipo 2007]
- 0.000125 mM for 2N-dibenzyl-N'-hydroxy-malonamide (in Tris-HCl buffer (25 mM, pH 7.4), at 25°C); Plasmodium falciparum [Flipo 2007]
- 0.00013 mM for N-(4-chloro-benzyl)-N'-hydroxy-2-(3-phenoxy-benzyl)-malonamide (in Tris-HCl buffer (25 mM, pH 7.4), at 25°C); Plasmodium falciparum [Flipo 2007]
- 0.000164 mM for N-benzyl-N'-hydroxy-2-(3-phenoxy-benzyl)-malonamide (in Tris-HCl buffer (25 mM, pH 7.4), at 25°C); Plasmodium falciparum [Flipo 2007]
- 0.00017 mM for 2-benzyl-N-(4-chloro-benzyl)-N'-hydroxy-malonamide (in Tris-HCl buffer (25 mM, pH 7.4), at 25°C); Plasmodium falciparum [Flipo 2007]
- 0.000206 mM for 2-benzyl-3-(4-benzyl-piperidin-1-yl)-N-hydroxy-3-oxo-propionamide (in Tris-HCl buffer (25 mM, pH 7.4), at 25°C); Plasmodium falciparum [Flipo 2007]
- 0.000225 mM for N-hydroxy-2-(3-phenoxy-benzyl)-N'-(4-phenyl-butyl)-malonamide (in Tris-HCl buffer (25 mM, pH 7.4), at 25°C); Plasmodium falciparum [Flipo 2007]
- 0.000231 mM for N-hydroxy-2-(3-phenoxy-benzyl)-N'-(4-trifluoromethyl-benzyl)-malonamide (in Tris-HCl buffer (25 mM, pH 7.4), at 25°C); Plasmodium falciparum [Flipo 2007]
- 0.000248 mM for 3-(4-benzyl-piperidin-1-yl)-N-hydroxy-3-oxo-2-(3-phenoxybenzyl)-propionamide (in Tris-HCl buffer (25 mM, pH 7.4), at 25°C); Plasmodium falciparum [Flipo 2007]
- 0.000253 mM for 2-benzyl-3-(3,4-dihydro-1H-isoquinolin-2-yl)-N-hydroxy-3-oxo-propionamide (in Tris-HCl buffer (25 mM, pH 7.4), at 25°C); Plasmodium falciparum [Flipo 2007]
- 0.00033 mM for N-(4-fluoro-benzyl)-N'-hydroxy-2-[1-phenyl-meth-(E)-ylidene]-malonamide (in Tris-HCl buffer (25 mM, pH 7.4), at 25°C); Plasmodium falciparum [Flipo 2007]
- 0.000406 mM for 2-(4-benzyl-piperidine-1-carbonyl)-4-methyl-pentanoic acid hydroxyamide (in Tris-HCl buffer (25 mM, pH 7.4), at 25°C); Plasmodium falciparum [Flipo 2007]
- 0.000495 mM for N-benzyl-N'-hydroxy-2-isobutyl-malonamide (in Tris-HCl buffer (25 mM, pH 7.4), at 25°C); Plasmodium falciparum [Flipo 2007]
- 0.000527 mM for N-hydroxy-2-(3-phenoxy-benzyl)-N'-(3-phenyl-propyl)-malonamide (in Tris-HCl buffer (25 mM, pH 7.4), at 25°C); Plasmodium falciparum [Flipo 2007]
- 0.00079 mM for N-hydroxy-2-isobutyl-N'-(3-phenyl-propyl)-malonamide (in Tris-HCl buffer (25 mM, pH 7.4), at 25°C); Plasmodium falciparum [Flipo 2007]
- 0.000885 mM for N-hydroxy-2-isobutyl-N'-phenethyl-malonamide (in Tris-HCl buffer (25 mM, pH 7.4), at 25°C); Plasmodium falciparum [Flipo 2007]
- 0.000904 mM for N-(4-chloro-benzyl)-N'-hydroxy-2-isobutyl-malonamide (in Tris-HCl buffer (25 mM, pH 7.4), at 25°C); Plasmodium falciparum [Flipo 2007]
- 0.000966 mM for 3-(3,4-dihydro-1H-isoquinolin-2-yl)-N-hydroxy-3-oxo-2-(3-phenoxy-benzyl)-propionamide (in Tris-HCl buffer (25 mM, pH 7.4), at 25°C); Plasmodium falciparum [Flipo 2007]
- 0.001011 mM for 2-benzyl-N-hydroxy-N'-phenethyl-malonamide (in Tris-HCl buffer (25 mM, pH 7.4), at 25°C); Plasmodium falciparum [Flipo 2007]
- 0.001149 mM for N-hydroxy-2-isobutyl-N'-(4-phenyl-butyl)-malonamide (in Tris-HCl buffer (25 mM, pH 7.4), at 25°C); Plasmodium falciparum [Flipo 2007]
- 0.001168 mM for 2-benzyl-N-biphenyl-3-ylmethyl-N'-hydroxy-malonamide (in Tris-HCl buffer (25 mM, pH 7.4), at 25°C); Plasmodium falciparum [Flipo 2007]
- 0.00176 mM for 2-benzyl-3-(4-benzyl-piperazin-1-yl)-N-hydroxy-3-oxo-propionamide (in Tris-HCl buffer (25 mM, pH 7.4), at 25°C); Plasmodium falciparum [Flipo 2007]
- 0.001931 mM for 2-benzyl-N-hydroxy-N'-indan-2-yl-malonamide (in Tris-HCl buffer (25 mM, pH 7.4), at 25°C); Plasmodium falciparum [Flipo 2007]
- 0.002515 mM for 2-benzyl-N-hydroxy-N'-(3-phenoxy-benzyl)-malonamide (in Tris-HCl buffer (25 mM, pH 7.4), at 25°C); Plasmodium falciparum [Flipo 2007]
- 0.003896 mM for N-(4-fluoro-benzyl)-N'-hydroxy-2-isobutyl-malonamide (in Tris-HCl buffer (25 mM, pH 7.4), at 25°C); Plasmodium falciparum [Flipo 2007]
- 0.005363 mM for 2-benzyl-N-(2,2-diphenyl-ethyl)-N'-hydroxy-malonamide (in Tris-HCl buffer (25 mM, pH 7.4), at 25°C); Plasmodium falciparum [Flipo 2007]
- 0.01 mM for 1-hydroxy-2-oxo-1,2-dihydro-quinoline-3-carboxylic acid (4-phenyl-butyl)-amide (IC50 above 0.01 mM, in Tris-HCl buffer (25 mM, pH 7.4), at 25°C); Plasmodium falciparum [Flipo 2007]
- 0.01 mM for 1-hydroxy-2-oxo-1,2-dihydro-quinoline-3-carboxylic acid 4-fluoro-benzylamide (IC50 above 0.01 mM, in Tris-HCl buffer (25 mM, pH 7.4), at 25°C); Plasmodium falciparum [Flipo 2007]

Enzyme: EC 3.4.11.20: aminopeptidase Ey.
Class: Hydrolases > Acting on peptide bonds (peptidases) > Aminopeptidases
Synonyms: aminopeptidase M17, aminopeptidase N, APN1, Leucyl aminopeptidase, M1 aminopeptidase, M1 metalloaminopeptidase, M1-family aminopeptidase, M17 aminopeptidase, M17 leucyl aminopeptidase, malaria M1 metalloaminopeptidase, metallo-aminopeptidase M1, Pf-LAP, PfA-M1, PfA-M1 aminopeptidase, PfA-M17, Xac2987
Protein:
- Gallus gallus, Plasmodium falciparum, Plasmodium falciparum FcB1 [Midorikawa 1998, Ichishima 2004, Flipo 2007, Velmourougane 2011, Dalal 2012]
- Xanthomonas axonopodis citri; Xanthomonas axonopodis [Santos 2007]
- hen; Gallus gallus [Ichishima 1989, Tanaka 1993b]
- hen; Gallus gallus domesticus; Gallus gallus [Tanaka 1993a]
- ANPEP (O57579); Gallus gallus [Da Silva 2017]
- ApN1 (V5T9T8); Eimeria tenella [Gras 2014]
- LAP (Q8IL11); Plasmodium falciparum [McGowan 2010, Harbut 2011]
- M1AAP (O96935); Plasmodium falciparum, Plasmodium falciparum isolate FcB1/Columbia [Azimzadeh 2010, Mistry 2014, Drinkwater 2015]
- M1AAP (O96935), LAP (Q8IL11); Plasmodium falciparum [Mistry 2014, Drinkwater 2015]
- M1AAP (Q8IEK1); Plasmodium falciparum [Ragheb 2011, Gonzalez-Bacerio 2014]

References:
[Ichishima 1989] Ichishima, E.; Yamagata, Y.; Chiba, H.; Sawaguchi, K.; Tanaka, T. Soluble and bound forms of aminopeptidase in hen's egg yolk (1989), Agric. Biol. Chem., 53, 1867-1872.
[Tanaka 1993a] Tanaka, T.; Ichishima, E. Substrate specificity of aminopeptidase Ey from hens (Gallus domesticus) egg yolk (1993), Comp. Biochem. Physiol. B, 105, 105-110.
[Tanaka 1993b] Tanaka, T.; Ichishima, E. Molecular properties of aminopeptidase Ey as a zinc-metalloenzyme (1993), Int. J. Biochem., 25, 1681-1688.
[Midorikawa 1998] Midorikawa, T.; Abe, R.; Yamagata, Y.; Nakajima, T.; Ichishima, E. Isolation and characterization of cDNA encoding chicken egg yolk aminopeptidase Ey (1998), Comp. Biochem. Physiol. B, 119, 513-520.
[Ichishima 2004] Ichishima, E. Aminopeptidase Ey (2004), Handbook of Proteolytic Enzymes (2nd Edition), 1, 294-296.
[Flipo 2007] Flipo, M.; Beghyn, T.; Leroux, V.; Florent, I.; Deprez, B.P.; Deprez-Poulain, R.F. Novel selective inhibitors of the zinc plasmodial aminopeptidase PfA-M1 as potential antimalarial agents (2007), J. Med. Chem., 50, 1322-1334.
[Santos 2007] Santos, K.; Medrano, F.J. Expression, purification, and characterization of an aminopeptidase (Xac2987) with broad specificity from Xanthomonas axonopodis pv. citri (2007), Protein Expr. Purif., 52, 117-122.
[Ragheb 2011] Ragheb, D.; Dalal, S.; Bompiani, K.M.; Ray, W.K.; Klemba, M. Distribution and biochemical properties of an M1-family aminopeptidase in Plasmodium falciparum indicate a role in vacuolar hemoglobin catabolism (2011), J. Biol. Chem., 286, 27255-27265.
[Velmourougane 2011] Velmourougane, G.; Harbut, M.B.; Dalal, S.; McGowan, S.; Oellig, C.A.; Meinhardt, N.; Whisstock, J.C.; Klemba, M.; Greenbaum, D.C. Synthesis of new (-)-bestatin-based inhibitor libraries reveals a novel binding mode in the S1 pocket of the essential malaria M1 metalloaminopeptidase (2011), J. Med. Chem., 54, 1655-1666.
[Azimzadeh 2010] Azimzadeh, O.; Sow, C.; Geze, M.; Nyalwidhe, J.; Florent, I. Plasmodium falciparum PfA-M1 aminopeptidase is trafficked via the parasitophorous vacuole and marginally delivered to the food vacuole (2010), Malar. J., 9, 189.
[McGowan 2010] McGowan, S.; Oellig, C.A.; Birru, W.A.; Caradoc-Davies, T.T.; Stack, C.M.; Lowther, J.; Skinner-Adams, T.; Mucha, A.; Kafarski, P.; Grembecka, J.; Trenholme, K.R.; Buckle, A.M.; Gardiner, D.L.; Dalton, J.P.; Whisstock, J.C. Structure of the Plasmodium falciparum M17 aminopeptidase and significance for the design of drugs targeting the neutral exopeptidases (2010), Proc. Natl. Acad. Sci. USA, 107, 2449-2454.
[Harbut 2011] Harbut, M.B.; Velmourougane, G.; Dalal, S.; Reiss, G.; Whisstock, J.C.; Onder, O.; Brisson, D.; McGowan, S.; Klemba, M.; Greenbaum, D.C. Bestatin-based chemical biology strategy reveals distinct roles for malaria M1- and M17-family aminopeptidases (2011), Proc. Natl. Acad. Sci. USA, 108, E526-E534.
[Gras 2014] Gras, S.; Byzia, A.; Gilbert, F.B.; McGowan, S.; Drag, M.; Silvestre, A.; Niepceron, A.; Lecaille, F.; Lalmanach, G.; Brossier, F. Aminopeptidase N1 (EtAPN1), an M1 metalloprotease of the apicomplexan parasite Eimeria tenella, participates in parasite development (2014), Eukaryot. Cell, 13, 884-895.
[Mistry 2014] Mistry, S.N.; Drinkwater, N.; Ruggeri, C.; Sivaraman, K.K.; Loganathan, S.; Fletcher, S.; Drag, M.; Paiardini, A.; Avery, V.M.; Scammells, P.J.; McGowan, S. Two-pronged attack: dual inhibition of Plasmodium falciparum M1 and M17 metalloaminopeptidases by a novel series of hydroxamic acid-based inhibitors (2014), J. Med. Chem., 57, 9168-9183.
[Dalal 2012] Dalal, S.; Ragheb, D.R.; Klemba, M. Engagement of the S1, S1' and S2' subsites drives efficient catalysis of peptide bond hydrolysis by the M1-family aminopeptidase from Plasmodium falciparum (2012), Mol. Biochem. Parasitol., 183, 70-77.
[Gonzalez-Bacerio 2014] Gonzalez-Bacerio, J.; Osuna, J.; Ponce, A.; Fando, R.; Figarella, K.; Mendez, Y.; Charli, J.L.; Chavez, M.D. High-level expression in Escherichia coli, purification and kinetic characterization of Plasmodium falciparum M1-aminopeptidase (2014), Protein Expr. Purif., 104C, 103-114.
[Drinkwater 2015] Drinkwater, N.; Bamert, R.S.; Kannan Sivaraman, K.; Paiardini, A.; McGowan, S. X-ray crystal structures of an orally available aminopeptidase inhibitor, tosedostat, bound to anti-malarial drug targets PfA-M1 and PfA-M17 (2015), Proteins, 83, 789-795.
[Da Silva 2017] Da Silva, M.; Labas, V.; Nys, Y.; Réhault-Godbert, S. Investigating proteins and proteases composing amniotic and allantoic fluids during chicken embryonic development (2017), Poult. Sci., 96, 2931-2941 .